Pathway: tetrahydrofolate interconversion
Organism: Laribacter hongkongensis (strain HLHK9)

Class: One-carbon metabolism

Member: Bifunctional protein FolD, gene folD (LHK_01018), UniProt C1D5X9, EC 1.5.1.5, 3.5.4.9
  (6R)-5,10-methylene-5,6,7,8-tetrahydrofolate + NADP(+) = (6R)-5,10-methenyltetrahydrofolate + NADPH [RHEA:22812]
  (6R)-5,10-methenyltetrahydrofolate + H2O = (6R)-10-formyltetrahydrofolate + H(+) [RHEA:23700]
  Evidence for the pathway: by sequence model
